Testosterone
KEGG drug group DG00460

Class
* Hormonal agent
* DG01590  Androgen receptor agonist
* DG02006  Testosterone

Members
* D00075  Testosterone (JAN/USP)  <US>
* D00957  Testosterone cypionate (USP)  <US>
* D00958  Testosterone enanthate (JP18/USP)  <JP/US>
* D00959  Testosterone propionate (JP18/USP)
* D06085  Testosterone ketolaurate (USAN/INN)
* D06086  Testosterone phenylacetate (USAN)
* D06087  Testosterone undecanoate (USAN)  <US>
* D08573  Testosterone decanoate
* D08574  Testosterone phenylpropionate

Comment
* ATC code: G03BA03
